Effects following the binding of B1-AR to Beta-arrestin
The beta1-adrenergic receptor in the heart. Wenchao Xu, et al. Cell Death Discov. 2026;12(NA). PMC12830978, F5

Phosphorylated β1-AR dissociates G proteins by recruiting β-arrestin. Subsequently, β1-AR no longer transduces signals through the AC/Gs/cAMP signaling pathway, which is termed “desensitization”. The desensitized β1-AR can still recruit Raf, Src, and EGFR under the action of β-arrestin, thereby activating downstream signaling pathways and exerting protective effects on the heart. Additionally, β-arrestin also mediates the endocytosis of β1-AR. Facilitated by the TGN, β1-AR can either be routed to the lysosomes for degradation or be recycled back to the cell membrane to resume its function. The binding of β-arrestin to β1-AR prevents overactivation of β1-AR. Through endocytosis, this interaction can also maintain a relatively constant number of β1-AR receptors on the cell membrane. (Created with BioRender.com)

Candidate Homo sapiens genes, from OCR of the figure and alias matching: SRC, EGFR, EGF
